MNXR172470: reaction in the MetaNetX namespace

Reaction: PMF (MNXM01) [side 1] + Na(+) (MNXM27) [side 1] + L-serine (MNXM737787) [side 1] = PMF (MNXM01) [side 2] + Na(+) (MNXM27) [side 2] + L-serine (MNXM737787) [side 2]
Mass and charge balanced. Transport between compartments.
Compounds:
- PMF (MNXM01; mnx:PMF), H, charge 1, SMILES [H+]
- Na(+) (MNXM27; chebi:29101), Na, charge 1, SMILES [Na+]
- L-serine (MNXM737787; chebi:33384), C3H7NO3, charge 0, SMILES [NH3+][C@@H](CO)C(=O)[O-]

The same reaction in each source database:
- SABIO-RK 14634: Na+ [inside] + H+ [inside] + L-Serine [inside] <=> Na+ [outside] + H+ [outside] + L-Serine [outside]
